UMP biosynthesis via de novo pathway in Pyrobaculum islandicum (strain DSM 4184 / JCM 9189 / GEO3)

Class: Pyrimidine metabolism

Sub-pathway: (S)-dihydroorotate from bicarbonate
Step 2 of 3: Aspartate carbamoyltransferase catalytic subunit, gene pyrB (Pisl_1066), UniProt A1RTF7, EC 2.1.3.2
  carbamoyl phosphate + L-aspartate = N-carbamoyl-L-aspartate + phosphate + H(+) [RHEA:20013]
  Evidence for the pathway: by sequence model

Sub-pathway: UMP from orotate
Step 1 of 2: Orotate phosphoribosyltransferase, gene pyrE (Pisl_0506), UniProt A1RRV2, EC 2.4.2.10
  orotidine 5'-phosphate + diphosphate = orotate + 5-phospho-alpha-D-ribose 1-diphosphate [RHEA:10380]
  Cofactors: Mg(2+)
  Evidence for the pathway: by sequence model
